Reaction: 0.63107 diphosphate [side 1] + 38.39 ADP [side 1] + 38.3862 phosphate [side 1] = BIOMASS [side 1] + 0.0016142 gamma-carotene [side 1] + 0.025228 Peptidoglycan [side 2] + 4.4667e-05 NADH [side 1] + 0.13735 UTP [side 1] + 0.0002233 (6R)-5,10-methylene-5,6,7,8-tetrahydrofolate [side 1] + 0.000223 (6R)-10-formyltetrahydrofolate [side 1] + 0.13259 GTP [side 1] + 0.1241 CTP [side 1] + 0.00022333 (6S)-5,6,7,8-tetrahydrofolate [side 1] + 0.000279 acetyl-CoA [side 1] + 0.000223 adenosylcob(III)alamin [side 1] + 9.8267e-05 succinyl-CoA [side 1] + 0.39075 L-alanine [side 1] + 3.1267e-05 malonyl-CoA [side 1] + 0.52501 L-leucine [side 1] + 0.000223 Fe(II)-heme o [side 1] + 0.085649 L-histidine [side 1] + 0.18658 L-asparagine [side 1] + 0.0034222 all-trans-beta-carotene [side 1] + 0.23611 L-proline [side 1] + 0.03327 putrescine [side 1] + 0.0067443 spermidine [side 1] + 0.004512 Ca(2+) [side 1] + 0.000223 S-adenosyl-L-methionine [side 1] + 0.000223 (6S)-5-methyl-5,6,7,8-tetrahydrofolate [side 1] + 0.0002233 FAD [side 1] + 0.1926 L-lysine [side 1] + 0.0016444 phylloquinone [side 1] + 0.23149 L-aspartate [side 1] + 0.0029056 all-trans-zeaxanthin [side 1] + 5.353e-05 undecaprenyl diphosphate [side 1] + 0.025228 lipid A disaccharide (E. coli) [side 1] + 0.006816 Fe(2+) [side 1] + 0.006816 Fe(3+) [side 1] + 0.25278 L-threonine [side 1] + 0.023887 Sulfoquinovosyldiacylglycerol (n-C16 0) [side 1] + 0.0017653 1,2-Diacyl-3-beta-D-galactosyl-sn-glycerol (n-C16 1) [side 1] + 0.030329 1,2-Diacyl-3-beta-D-galactosyl-sn-glycerol (n-C16) [side 1] + 7.8137e-05 1,2-Diacyl-3-beta-D-galactosyl-sn-glycerol (n-C18 0) [side 1] + 0.00072349 1,2-Diacyl-3-beta-D-galactosyl-sn-glycerol (n-C18 1) [side 1] + 0.00072349 1,2-Diacyl-3-beta-D-galactosyl-sn-glycerol (n-C18 1) [side 1] + 0.0096572 1,2-Diacyl-3-beta-D-galactosyl-sn-glycerol (n-C18 2) [side 1] + 0.014397 1,2-Diacyl-3-beta-D-galactosyl-sn-glycerol (n-C18 3) [side 1] + 7.2349e-05 1,2-Diacyl-3-beta-D-galactosyl-sn-glycerol (n-C18 3) [side 1] + 0.00043409 1,2-Diacyl-3-beta-D-galactosyl-sn-glycerol (n-C18 4) [side 1] + 0.0015338 Digalactosyl-diacylglycerol(n-C16 1) [side 1] + 0.020767 Digalactosyl-diacylglycerol(n-C16) [side 1] + 0.0003552 Digalactosyl-diacylglycerol(n-C18 0) [side 1] + 0.00046418 Digalactosyl-diacylglycerol(n-C18 1) [side 1] + 0.00046418 Digalactosyl-diacylglycerol(n-C18 1) [side 1] + 0.0053017 Digalactosyl-diacylglycerol(n-C18 2) [side 1] + 0.011532 Digalactosyl-diacylglycerol(n-C18 3) [side 1] + 0.00015136 Digalactosyl-diacylglycerol(n-C18 3) [side 1] + 0.00062563 Digalactosyl-diacylglycerol(n-C18 4) [side 1] + 1e-06 Phosphatidylglycerol (dioctadec-6-9-12-15-tetraenoyl, n-C18 4) [side 1] + 1e-06 Phosphatidylglycerol (dioctadec-6-9-12-trienoyl, n-C18 3) [side 1] + 0.0012947 Phosphatidylglycerol (dioctadec-9-12-15-trienoyl, n-C18 3) [side 1] + 0.0051823 Phosphatidylglycerol (dioctadec-9-12-dienoyl, n-C18 2) [side 1] + 0.00051025 Phosphatidylglycerol (dioctadec-9-enoyl, n-C18 1) [side 1] + 0.0027596 Sulfoquinovosyldiacylglycerol (n-C16 1) [side 1] + 0.00052434 Sulfoquinovosyldiacylglycerol (n-C18 0) [side 1] + 0.0030684 Sulfoquinovosyldiacylglycerol (n-C18 1) [side 1] + 0.0030684 Sulfoquinovosyldiacylglycerol (n-C18 1) [side 1] + 0.0081564 Sulfoquinovosyldiacylglycerol (n-C18 2) [side 1] + 0.00025246 Sulfoquinovosyldiacylglycerol (n-C18 3) [side 1] + 0.00034956 Sulfoquinovosyldiacylglycerol (n-C18 3) [side 1] + 1e-06 Sulfoquinovosyldiacylglycerol (n-C18 4) [side 1] + 0.31019 L-valine [side 1] + 0.003029 Mn(2+) [side 1] + 0.00022333 heme b [side 1] + 0.00022333 riboflavin [side 1] + 0.00026324 (+)-alpha-tocopherol [side 1] + 0.003787 Na(+) [side 1] + 0.026311 dATP [side 1] + 0.33982 glycine [side 1] + 0.000223 chorismate [side 1] + 0.024092 dGTP [side 1] + 0.0025182 echinenone [side 1] + 0.024022 dCTP [side 1] + 0.25602 L-glutamine [side 1] + 0.026402 dTTP [side 1] + 38.5262 ATP [side 1] + 1.4478e-05 beta-tocopherol [side 1] + 0.000223 glutathione [side 1] + 0.00022376 delta-tocopherol [side 1] + 0.003787 sulfate [side 1] + 0.00011167 NADP(+) [side 1] + 0.0075733 Mg(2+) [side 1] + 0.0030293 molybdate [side 1] + 0.0001675 CoA [side 1] + 0.28889 L-isoleucine [side 1] + 0.003008 Zn(2+) [side 1] + 0.01136 NH4(+) [side 1] + 0.003008 Cu(2+) [side 1] + 0.00051025 Phosphatidylglycerol (dioctadec-11-enoyl, n-C18:1) [side 1] + 1.4478e-05 Gamma-Tocopherol [side 1] + 0.0079965 dipalmitoyl phosphatidylglycerol [side 1] + 0.021191 Chlorophyll a [side 1] + 0.00027416 distearoyl phosphatidylglycerol [side 1] + 0.26713 L-serine [side 1] + 0.000223 Heme A [side 1] + 0.045834 L-cysteine [side 1] + 0.000335 NADPH [side 1] + 0.090279 L-methionine [side 1] + 0.23195 L-arginine [side 1] + 0.00013632 Phosphatidylglycerol (dihexadec-9-enoyl, n-C16:1) [side 1] + 0.27871 L-glutamate [side 1] + 0.071297 L-tryptophan [side 1] + 0.18473 L-phenylalanine [side 1] + 0.13426 L-tyrosine [side 1] + 0.0017867 NAD(+) [side 1] + 0.0030293 Co(2+) [side 1] + 0.1692 K(+) [side 1] + 33.7899 H2O [side 1]
Not balanced or not checked. Transport between compartments.
Compounds:
- diphosphate (MNXM11; chebi:33019), HO7P2, charge -3, SMILES [H]OP(=O)([O-])OP(=O)([O-])[O-]
- ADP (MNXM40333; chebi:456216), C10H12N5O10P2, charge -3, SMILES NC1=NC=NC2=C1N=CN2[C@@H]1O[C@H](COP(=O)([O-])OP(=O)([O-])[O-])[C@@H](O)[C@H]1O
- phosphate (MNXM9; chebi:43474), HO4P, charge -2, SMILES [H]OP(=O)([O-])[O-]
- BIOMASS (BIOMASS; mnx:BIOMASS)
- gamma-carotene (MNXM1048; chebi:27740), C40H56, charge 0, SMILES CC(C)=CCC/C(C)=C/C=C/C(C)=C/C=C/C(C)=C/C=C/C=C(C)/C=C/C=C(C)/C=C/C1=C(C)CCCC1(C)C
- Peptidoglycan (MNXM1092936; biggM:e11)
- NADH (MNXM10; chebi:57945), C21H27N7O14P2, charge -2, SMILES NC(=O)C1=CN([C@@H]2O[C@H](COP(=O)([O-])OP(=O)([O-])OC[C@H]3O[C@@H](N4C=NC5=C4N=CN=C5N)[C@H](O)[C@@H]3O)[C@@H](O)[C@H]2O)C=CC1
- UTP (MNXM1101474; chebi:46398), C9H11N2O15P3, charge -4, SMILES O=C1C=CN([C@@H]2O[C@H](COP(=O)([O-])OP(=O)([O-])OP(=O)([O-])[O-])[C@@H](O)[C@H]2O)C(=O)N1
- (6R)-5,10-methylene-5,6,7,8-tetrahydrofolate (MNXM1102150; chebi:15636), C20H21N7O6, charge -2, SMILES NC1=NC2=C(C(=O)N1)N1CN(C3=CC=C(C(=O)N[C@@H](CCC(=O)[O-])C(=O)[O-])C=C3)C[C@H]1CN2
- (6R)-10-formyltetrahydrofolate (MNXM1102376; chebi:195366), C20H21N7O7, charge -2, SMILES NC1=NC2=C(N[C@@H](CN(C=O)C3=CC=C(C(=O)N[C@@H](CCC(=O)[O-])C(=O)[O-])C=C3)CN2)C(=O)N1
- GTP (MNXM1103553; chebi:37565), C10H12N5O14P3, charge -4, SMILES NC1=NC2=C(N=CN2[C@@H]2O[C@H](COP(=O)([O-])OP(=O)([O-])OP(=O)([O-])[O-])[C@@H](O)[C@H]2O)C(=O)N1
- CTP (MNXM1103718; chebi:37563), C9H12N3O14P3, charge -4, SMILES NC1=NC(=O)N([C@@H]2O[C@H](COP(=O)([O-])OP(=O)([O-])OP(=O)([O-])[O-])[C@@H](O)[C@H]2O)C=C1
- (6S)-5,6,7,8-tetrahydrofolate (MNXM1103936; chebi:57453), C19H21N7O6, charge -2, SMILES NC1=NC2=C(N[C@@H](CNC3=CC=C(C(=O)N[C@@H](CCC(=O)[O-])C(=O)[O-])C=C3)CN2)C(=O)N1
- acetyl-CoA (MNXM1104266; chebi:57288), C23H34N7O17P3S, charge -4, SMILES CC(=O)SCCNC(=O)CCNC(=O)[C@H](O)C(C)(C)COP(=O)([O-])OP(=O)([O-])OC[C@H]1O[C@@H](N2C=NC3=C2N=CN=C3N)[C@H](O)[C@@H]1OP(=O)([O-])[O-]
- adenosylcob(III)alamin (MNXM1104551; chebi:18408), C72H100CoN18O17P, charge 0, SMILES CC1=CC2=C(C=C1C)[N+]1=CN2[C@H]2O[C@H](CO)[C@@H](OP(=O)([O-])O[C@H](C)CNC(=O)CC[C@@]3(C)C4=C(C)C5=[N+]6C(=CC7=[N+]8C(=C(C)C9=[N+]%10[C@@](C)([C@@H]([C@@H]3CC(N)=O)N4[Co-3]168%10C[C@H]1O[C@@H](N3C=NC4=C3N=CN=C4N)[C@H](O)[C@@H]1O)[C@@](C)(CC(N)=O)[C@@H]9CCC(N)=O)[C@@](C)(CC(N)=O)[C@@H]7CCC(N)=O)C(C)(C)[C@@H]5CCC(N)=O)[C@H]2O
- succinyl-CoA (MNXM1104774; chebi:57292), C25H35N7O19P3S, charge -5, SMILES CC(C)(COP(=O)([O-])OP(=O)([O-])OC[C@H]1O[C@@H](N2C=NC3=C2N=CN=C3N)[C@H](O)[C@@H]1OP(=O)([O-])[O-])[C@@H](O)C(=O)NCCC(=O)NCCSC(=O)CCC(=O)[O-]
- L-alanine (MNXM1105732; chebi:57972), C3H7NO2, charge 0, SMILES C[C@H]([NH3+])C(=O)[O-]
- malonyl-CoA (MNXM1106093; chebi:57384), C24H33N7O19P3S, charge -5, SMILES CC(C)(COP(=O)([O-])OP(=O)([O-])OC[C@H]1O[C@@H](N2C=NC3=C2N=CN=C3N)[C@H](O)[C@@H]1OP(=O)([O-])[O-])[C@@H](O)C(=O)NCCC(=O)NCCSC(=O)CC(=O)[O-]
- L-leucine (MNXM1106761; chebi:57427), C6H13NO2, charge 0, SMILES CC(C)C[C@H]([NH3+])C(=O)[O-]
- Fe(II)-heme o (MNXM1107744; chebi:60530), C49H56FeN4O5, charge -2, SMILES C=CC1=C(C)C2=[N+]3C1=CC1=C(C)C(CCC(=O)[O-])=C4C=C5C(CCC(=O)[O-])=C(C)C6=[N+]5[Fe-2]3(N3C(=C6)C(C)=C([C@@H](O)CC/C=C(\C)CC/C=C(\C)CCC=C(C)C)C3=C2)N14
- L-histidine (MNXM1107769; chebi:57595), C6H9N3O2, charge 0, SMILES [NH3+][C@@H](CC1=CNC=N1)C(=O)[O-]
- L-asparagine (MNXM1107821; chebi:58048), C4H8N2O3, charge 0, SMILES NC(=O)C[C@H]([NH3+])C(=O)[O-]
- all-trans-beta-carotene (MNXM1108250; chebi:17579), C40H56, charge 0, SMILES CC1=C(/C=C/C(C)=C/C=C/C(C)=C/C=C/C=C(C)/C=C/C=C(C)/C=C/C2=C(C)CCCC2(C)C)C(C)(C)CCC1
- L-proline (MNXM114; chebi:60039), C5H9NO2, charge 0, SMILES O=C([O-])[C@@H]1CCC[NH2+]1
- putrescine (MNXM118; chebi:326268), C4H14N2, charge 2, SMILES [NH3+]CCCC[NH3+]
- spermidine (MNXM124; chebi:57834), C7H22N3, charge 3, SMILES [NH3+]CCCC[NH2+]CCC[NH3+]
- Ca(2+) (MNXM128; chebi:29108), Ca, charge 2, SMILES [Ca+2]
- S-adenosyl-L-methionine (MNXM1363767; chebi:59789), C15H23N6O5S, charge 1, SMILES C[S+](CC[C@H]([NH3+])C(=O)[O-])C[C@H]1O[C@@H](N2C=NC3=C2N=CN=C3N)[C@H](O)[C@@H]1O
- (6S)-5-methyl-5,6,7,8-tetrahydrofolate (MNXM1363963; chebi:18608), C20H23N7O6, charge -2, SMILES CN1C2=C(N=C(N)NC2=O)NC[C@@H]1CNC1=CC=C(C(=O)N[C@@H](CCC(=O)[O-])C(=O)[O-])C=C1
- FAD (MNXM1364149; chebi:57692), C27H33N9O15P2, charge 0, SMILES CC1=CC2=C(C=C1C)N(C[C@H](O)[C@H](O)[C@H](O)COP(=O)(O)OP(=O)(O)OC[C@H]1O[C@@H](N3C=NC4=C3N=CN=C4N)[C@H](O)[C@@H]1O)C1=NC(=O)NC(=O)C1=N2
- L-lysine (MNXM1364268; chebi:32551), C6H15N2O2, charge 1, SMILES [NH3+]CCCC[C@H]([NH3+])C(=O)[O-]
- phylloquinone (MNXM1364296; chebi:18067), C31H46O2, charge 0, SMILES CC1=C(C/C=C(\C)CCC[C@H](C)CCC[C@H](C)CCCC(C)C)C(=O)C2=C(C=CC=C2)C1=O
- L-aspartate (MNXM1364497; chebi:29991), C4H6NO4, charge -1, SMILES [NH3+][C@@H](CC(=O)[O-])C(=O)[O-]
- all-trans-zeaxanthin (MNXM1364630; chebi:27547), C40H56O2, charge 0, SMILES CC1=C(/C=C/C(C)=C/C=C/C(C)=C/C=C/C=C(C)/C=C/C=C(C)/C=C/C2=C(C)C[C@@H](O)CC2(C)C)C(C)(C)C[C@H](O)C1
- undecaprenyl diphosphate (MNXM1364680; chebi:53042), C55H92O7P2, charge 0, SMILES CC(C)=CCCC(C)=CCCC(C)=CCCC(C)=CCCC(C)=CCCC(C)=CCCC(C)=CCCC(C)=CCCC(C)=CCCC(C)=CCCC(C)=CCOP(=O)(O)OP(=O)(O)O
- lipid A disaccharide (E. coli) (MNXM1370477; chebi:58466), C68H127N2O20P, charge -2, SMILES CCCCCCCCCCC[C@@H](O)CC(=O)N[C@H]1[C@H](OC[C@H]2O[C@H](OP(=O)([O-])[O-])[C@H](NC(=O)C[C@H](O)CCCCCCCCCCC)[C@@H](OC(=O)C[C@H](O)CCCCCCCCCCC)[C@@H]2O)O[C@H](CO)[C@@H](O)[C@@H]1OC(=O)C[C@H](O)CCCCCCCCCCC
- Fe(2+) (MNXM1370983; chebi:29033), Fe, charge 2, SMILES [Fe+2]
- Fe(3+) (MNXM1370984; chebi:29034), Fe, charge 3, SMILES [Fe+3]
- L-threonine (MNXM142; chebi:57926), C4H9NO3, charge 0, SMILES C[C@@H](O)[C@H]([NH3+])C(=O)[O-]
- Sulfoquinovosyldiacylglycerol (n-C16 0) (MNXM146235; biggM:sqdg160)
- 1,2-Diacyl-3-beta-D-galactosyl-sn-glycerol (n-C16 1) (MNXM146469; biggM:mgdg161)
- 1,2-Diacyl-3-beta-D-galactosyl-sn-glycerol (n-C16) (MNXM146470; biggM:mgdg160)
- 1,2-Diacyl-3-beta-D-galactosyl-sn-glycerol (n-C18 0) (MNXM146471; biggM:mgdg180)
- 1,2-Diacyl-3-beta-D-galactosyl-sn-glycerol (n-C18 1) (MNXM146472; biggM:mgdg181)
- 1,2-Diacyl-3-beta-D-galactosyl-sn-glycerol (n-C18 1) (MNXM146473; biggM:mgdg181_9)
- 1,2-Diacyl-3-beta-D-galactosyl-sn-glycerol (n-C18 2) (MNXM146474; biggM:mgdg182_9_12)
- 1,2-Diacyl-3-beta-D-galactosyl-sn-glycerol (n-C18 3) (MNXM146475; biggM:mgdg183_6_9_12)
- 1,2-Diacyl-3-beta-D-galactosyl-sn-glycerol (n-C18 3) (MNXM146476; biggM:mgdg183_9_12_15)
- 1,2-Diacyl-3-beta-D-galactosyl-sn-glycerol (n-C18 4) (MNXM146477; biggM:mgdg184_6_9_12_15)
- Digalactosyl-diacylglycerol(n-C16 1) (MNXM147087; biggM:dgdg161)
- Digalactosyl-diacylglycerol(n-C16) (MNXM147088; biggM:dgdg160)
- Digalactosyl-diacylglycerol(n-C18 0) (MNXM147089; biggM:dgdg180)
- Digalactosyl-diacylglycerol(n-C18 1) (MNXM147090; biggM:dgdg181)
- Digalactosyl-diacylglycerol(n-C18 1) (MNXM147091; biggM:dgdg181_9)
- Digalactosyl-diacylglycerol(n-C18 2) (MNXM147092; biggM:dgdg182_9_12)
- Digalactosyl-diacylglycerol(n-C18 3) (MNXM147093; biggM:dgdg183_6_9_12)
- Digalactosyl-diacylglycerol(n-C18 3) (MNXM147094; biggM:dgdg183_9_12_15)
- Digalactosyl-diacylglycerol(n-C18 4) (MNXM147095; biggM:dgdg184_6_9_12_15)
- Phosphatidylglycerol (dioctadec-6-9-12-15-tetraenoyl, n-C18 4) (MNXM147280; biggM:pg184_6_9_12_15)
- Phosphatidylglycerol (dioctadec-6-9-12-trienoyl, n-C18 3) (MNXM147281; biggM:pg183_6_9_12)
- Phosphatidylglycerol (dioctadec-9-12-15-trienoyl, n-C18 3) (MNXM147282; biggM:pg183_9_12_15)
- Phosphatidylglycerol (dioctadec-9-12-dienoyl, n-C18 2) (MNXM147283; biggM:pg182_9_12)
- Phosphatidylglycerol (dioctadec-9-enoyl, n-C18 1) (MNXM147284; biggM:pg181_9)
- Sulfoquinovosyldiacylglycerol (n-C16 1) (MNXM147312; biggM:sqdg161)
- Sulfoquinovosyldiacylglycerol (n-C18 0) (MNXM147313; biggM:sqdg180)
- Sulfoquinovosyldiacylglycerol (n-C18 1) (MNXM147314; biggM:sqdg181)
- Sulfoquinovosyldiacylglycerol (n-C18 1) (MNXM147315; biggM:sqdg181_9)
- Sulfoquinovosyldiacylglycerol (n-C18 2) (MNXM147316; biggM:sqdg182_9_12)
- Sulfoquinovosyldiacylglycerol (n-C18 3) (MNXM147317; biggM:sqdg183_6_9_12)
- Sulfoquinovosyldiacylglycerol (n-C18 3) (MNXM147318; biggM:sqdg183_9_12_15)
- Sulfoquinovosyldiacylglycerol (n-C18 4) (MNXM147319; biggM:sqdg184_6_9_12_15)
- L-valine (MNXM199; chebi:57762), C5H11NO2, charge 0, SMILES CC(C)[C@H]([NH3+])C(=O)[O-]
- Mn(2+) (MNXM2255; chebi:29035), Mn, charge 2, SMILES [Mn+2]
- heme b (MNXM249; chebi:60344), C34H30FeN4O4, charge -2, SMILES C=CC1=C(C)C2=CC3=C(C=C)C(C)=C4C=C5C(C)=C(CCC(=O)[O-])C6=[N+]5[Fe-2]5(N7C(=CC1=[N+]25)C(C)=C(CCC(=O)[O-])C7=C6)N43
- riboflavin (MNXM270; chebi:57986), C17H19N4O6, charge -1, SMILES CC1=C(C)C=C2C(=C1)N=C1C(=O)[N-]C(=O)N=C1N2C[C@H](O)[C@H](O)[C@H](O)CO
- (+)-alpha-tocopherol (MNXM2741; chebi:18145), C29H50O2, charge 0, SMILES CC1=C(O)C(C)=C2CC[C@@](C)(CCC[C@H](C)CCC[C@H](C)CCCC(C)C)OC2=C1C
- Na(+) (MNXM27; chebi:29101), Na, charge 1, SMILES [Na+]
- dATP (MNXM286; chebi:61404), C10H12N5O12P3, charge -4, SMILES NC1=NC=NC2=C1N=CN2[C@H]1C[C@H](O)[C@@H](COP(=O)([O-])OP(=O)([O-])OP(=O)([O-])[O-])O1
- glycine (MNXM29; chebi:57305), C2H5NO2, charge 0, SMILES [NH3+]CC(=O)[O-]
- chorismate (MNXM337; chebi:29748), C10H8O6, charge -2, SMILES C=C(O[C@@H]1C=C(C(=O)[O-])C=C[C@H]1O)C(=O)[O-]
- dGTP (MNXM344; chebi:61429), C10H12N5O13P3, charge -4, SMILES NC1=NC2=C(N=CN2[C@H]2C[C@H](O)[C@@H](COP(=O)([O-])OP(=O)([O-])OP(=O)([O-])[O-])O2)C(=O)N1
- echinenone (MNXM3591; chebi:4746), C40H54O, charge 0, SMILES CC1=C(/C=C/C(C)=C/C=C/C(C)=C/C=C/C=C(C)/C=C/C=C(C)/C=C/C2=C(C)C(=O)CCC2(C)C)C(C)(C)CCC1
- dCTP (MNXM360; chebi:61481), C9H12N3O13P3, charge -4, SMILES NC1=NC(=O)N([C@H]2C[C@H](O)[C@@H](COP(=O)([O-])OP(=O)([O-])OP(=O)([O-])[O-])O2)C=C1
- L-glutamine (MNXM37; chebi:58359), C5H10N2O3, charge 0, SMILES NC(=O)CC[C@H]([NH3+])C(=O)[O-]
- dTTP (MNXM394; chebi:37568), C10H13N2O14P3, charge -4, SMILES CC1=CN([C@H]2C[C@H](O)[C@@H](COP(=O)([O-])OP(=O)([O-])OP(=O)([O-])[O-])O2)C(=O)NC1=O
- ATP (MNXM3; chebi:30616), C10H12N5O13P3, charge -4, SMILES NC1=NC=NC2=C1N=CN2[C@@H]1O[C@H](COP(=O)([O-])OP(=O)([O-])OP(=O)([O-])[O-])[C@@H](O)[C@H]1O
- beta-tocopherol (MNXM4488; chebi:47771), C28H48O2, charge 0, SMILES CC1=C2O[C@](C)(CCC[C@H](C)CCC[C@H](C)CCCC(C)C)CCC2=C(C)C(O)=C1
- glutathione (MNXM490899; chebi:57925), C10H16N3O6S, charge -1, SMILES [NH3+][C@@H](CCC(=O)N[C@@H](CS)C(=O)NCC(=O)[O-])C(=O)[O-]
- delta-tocopherol (MNXM5121; chebi:47772), C27H46O2, charge 0, SMILES CC1=C2O[C@](C)(CCC[C@H](C)CCC[C@H](C)CCCC(C)C)CCC2=CC(O)=C1
- sulfate (MNXM58; chebi:16189), O4S, charge -2, SMILES O=S(=O)([O-])[O-]
- NADP(+) (MNXM5; chebi:58349), C21H25N7O17P3, charge -3, SMILES NC(=O)C1=CC=C[N+]([C@@H]2O[C@H](COP(=O)([O-])OP(=O)([O-])OC[C@H]3O[C@@H](N4C=NC5=C4N=CN=C5N)[C@H](OP(=O)([O-])[O-])[C@@H]3O)[C@@H](O)[C@H]2O)=C1
- Mg(2+) (MNXM653; chebi:18420), Mg, charge 2, SMILES [Mg+2]
- molybdate (MNXM726092; chebi:36264), MoO4, charge -2, SMILES O=[Mo](=O)([O-])[O-]
- CoA (MNXM727276; chebi:57287), C21H32N7O16P3S, charge -4, SMILES CC(C)(COP(=O)([O-])OP(=O)([O-])OC[C@H]1O[C@@H](N2C=NC3=C2N=CN=C3N)[C@H](O)[C@@H]1OP(=O)([O-])[O-])[C@@H](O)C(=O)NCCC(=O)NCCS
- L-isoleucine (MNXM728337; chebi:58045), C6H13NO2, charge 0, SMILES CC[C@H](C)[C@H]([NH3+])C(=O)[O-]
- Zn(2+) (MNXM729215; chebi:29105), Zn, charge 2, SMILES [Zn+2]
- NH4(+) (MNXM729302; chebi:28938), H4N, charge 1, SMILES [H][N+]([H])([H])[H]
- Cu(2+) (MNXM731166; chebi:29036), Cu, charge 2, SMILES [Cu+2]
- Phosphatidylglycerol (dioctadec-11-enoyl, n-C18:1) (MNXM731815; biggM:pg181), C42H78O10P, charge -1, SMILES CCCCCCC=CCCCCCCCCCC(=O)OCC(COP(=O)([O-])OCC(O)CO)OC(=O)CCCCCCCCCC=CCCCCCC
- Gamma-Tocopherol (MNXM733036; biggM:gtocophe)
- dipalmitoyl phosphatidylglycerol (MNXM734041; chebi:60724), C38H75O10P, charge 0, SMILES CCCCCCCCCCCCCCCC(=O)OCC(COP(=O)(O)OCC(O)CO)OC(=O)CCCCCCCCCCCCCCC
- Chlorophyll a (MNXM736583; biggM:cholphya)
- distearoyl phosphatidylglycerol (MNXM737492; chebi:61056), C42H83O10P, charge 0, SMILES CCCCCCCCCCCCCCCCCC(=O)OCC(COP(=O)(O)OCC(O)CO)OC(=O)CCCCCCCCCCCCCCCCC
- L-serine (MNXM737787; chebi:33384), C3H7NO3, charge 0, SMILES [NH3+][C@@H](CO)C(=O)[O-]
- Heme A (MNXM737850; keggC:C15670), C49H56FeN4O6, charge 0, SMILES C=CC1=C(C)/C2=C/C3=C(C(O)CC/C=C(\C)CC/C=C(\C)CCC=C(C)C)C(C)=C4/C=C5\N=C(/C=C6C(/CCC(=O)O)=C(C)/C(=C/C1=N2)N/6[Fe]N43)C(CCC(=O)O)=C5C=O
- L-cysteine (MNXM738068; chebi:35235), C3H7NO2S, charge 0, SMILES [NH3+][C@@H](CS)C(=O)[O-]
- NADPH (MNXM738702; chebi:57783), C21H26N7O17P3, charge -4, SMILES NC(=O)C1=CN([C@@H]2O[C@H](COP(=O)([O-])OP(=O)([O-])OC[C@H]3O[C@@H](N4C=NC5=C4N=CN=C5N)[C@H](OP(=O)([O-])[O-])[C@@H]3O)[C@@H](O)[C@H]2O)C=CC1
- L-methionine (MNXM738804; chebi:57844), C5H11NO2S, charge 0, SMILES CSCC[C@H]([NH3+])C(=O)[O-]
- L-arginine (MNXM739527; chebi:32682), C6H15N4O2, charge 1, SMILES NC(=[NH2+])NCCC[C@H]([NH3+])C(=O)[O-]
- Phosphatidylglycerol (dihexadec-9-enoyl, n-C16:1) (MNXM739991; biggM:pg161), C38H70O10P, charge -1, SMILES CCCCCCC=CCCCCCCCC(=O)OCC(COP(=O)([O-])OCC(O)CO)OC(=O)CCCCCCCC=CCCCCCC
- L-glutamate (MNXM741173; chebi:29985), C5H8NO4, charge -1, SMILES [NH3+][C@@H](CCC(=O)[O-])C(=O)[O-]
- L-tryptophan (MNXM741553; chebi:57912), C11H12N2O2, charge 0, SMILES [NH3+][C@@H](CC1=CNC2=C1C=CC=C2)C(=O)[O-]
- L-phenylalanine (MNXM741664; chebi:58095), C9H11NO2, charge 0, SMILES [NH3+][C@@H](CC1=CC=CC=C1)C(=O)[O-]
- L-tyrosine (MNXM76; chebi:58315), C9H11NO3, charge 0, SMILES [NH3+][C@@H](CC1=CC=C(O)C=C1)C(=O)[O-]
- NAD(+) (MNXM8; chebi:57540), C21H26N7O14P2, charge -1, SMILES NC(=O)C1=CC=C[N+]([C@@H]2O[C@H](COP(=O)([O-])OP(=O)([O-])OC[C@H]3O[C@@H](N4C=NC5=C4N=CN=C5N)[C@H](O)[C@@H]3O)[C@@H](O)[C@H]2O)=C1
- Co(2+) (MNXM90960; chebi:48828), Co, charge 2, SMILES [Co+2]
- K(+) (MNXM95; chebi:29103), K, charge 1, SMILES [K+]
- H2O (WATER; mnx:WATER), H2O, charge 0, SMILES [H]O[H]

The same reaction in each source database:
- BiGG: 38.39 ADP C10H12N5O10P2 [cytosol] + 38.39 H+ [cytosol] + 38.3862 Phosphate [cytosol] + 0.63107 Diphosphate [cytosol] = BIOMASS [cytosol] + 0.000223 10-Formyltetrahydrofolate [cytosol] + 0.000223 5-Methyltetrahydrofolate [cytosol] + 0.000279 Acetyl-CoA [cytosol] + 0.000223 Adenosylcobalamin [cytosol] + 0.39075 L-Alanine [cytosol] + 0.000223 S-Adenosyl-L-methionine [cytosol] + 0.23195 L-Arginine [cytosol] + 0.18658 L-Asparagine [cytosol] + 0.23149 L-Aspartate [cytosol] + 38.5262 ATP C10H12N5O13P3 [cytosol] + 0.004512 Calcium [cytosol] + 0.000223 Chorismate [cytosol] + 0.0001675 Coenzyme A [cytosol] + 0.0030293 Co2+ [cytosol] + 0.1241 CTP C9H12N3O14P3 [cytosol] + 0.003008 Copper [cytosol] + 0.045834 L-Cysteine [cytosol] + 0.026311 DATP C10H12N5O12P3 [cytosol] + 0.024022 DCTP C9H12N3O13P3 [cytosol] + 0.024092 DGTP C10H12N5O13P3 [cytosol] + 0.026402 DTTP C10H13N2O14P3 [cytosol] + 0.0002233 Flavin adenine dinucleotide oxidized [cytosol] + 0.006816 Fe2+ mitochondria [cytosol] + 0.006816 Iron (Fe3+) [cytosol] + 0.25602 L-Glutamine [cytosol] + 0.27871 L-Glutamate [cytosol] + 0.33982 Glycine [cytosol] + 0.000223 Reduced glutathione [cytosol] + 0.13259 GTP C10H12N5O14P3 [cytosol] + 33.7899 H2O H2O [cytosol] + 0.000223 Heme O C49H56FeN4O5 [cytosol] + 0.085649 L-Histidine [cytosol] + 0.28889 L-Isoleucine [cytosol] + 0.1692 Potassium [cytosol] + 0.52501 L-Leucine [cytosol] + 0.025228 Lipid A Disaccharide [cytosol] + 0.1926 L-Lysine [cytosol] + 3.1267e-05 Malonyl CoA C24H33N7O19P3S [cytosol] + 0.090279 L-Methionine [cytosol] + 0.0075733 Magnesium [cytosol] + 0.0002233 5,10-Methylenetetrahydrofolate [cytosol] + 0.003029 Manganese [cytosol] + 0.0030293 Molybdate [cytosol] + 0.003787 Sodium [cytosol] + 0.0017867 Nicotinamide adenine dinucleotide [cytosol] + 4.4667e-05 Nicotinamide adenine dinucleotide - reduced [cytosol] + 0.00011167 Nicotinamide adenine dinucleotide phosphate [cytosol] + 0.000335 Nicotinamide adenine dinucleotide phosphate - reduced [cytosol] + 0.01136 Ammonium [cytosol] + 0.0079965 Phosphatidylglycerol (dihexadecanoyl, n-C16:0) [cytosol] + 0.00013632 Phosphatidylglycerol (dihexadec-9-enoyl, n-C16:1) [cytosol] + 0.00027416 Phosphatidylglycerol (dioctadecanoyl, n-C18:0) [cytosol] + 0.00051025 Phosphatidylglycerol (dioctadec-11-enoyl, n-C18:1) [cytosol] + 0.18473 L-Phenylalanine [cytosol] + 0.00022333 Protoheme C34H30FeN4O4 [cytosol] + 0.23611 L-Proline [cytosol] + 0.03327 Putrescine [cytosol] + 0.00022333 Riboflavin C17H20N4O6 [cytosol] + 0.26713 L-Serine [cytosol] + 0.003787 Sulfate [cytosol] + 0.0067443 Spermidine [cytosol] + 9.8267e-05 Succinyl-CoA [cytosol] + 0.00022333 5,6,7,8-Tetrahydrofolate [cytosol] + 0.25278 L-Threonine [cytosol] + 0.071297 L-Tryptophan [cytosol] + 0.13426 L-Tyrosine [cytosol] + 5.353e-05 Undecaprenyl diphosphate [cytosol] + 0.13735 UTP C9H11N2O15P3 [cytosol] + 0.31019 L-Valine [cytosol] + 0.003008 Zinc [cytosol] + 0.000223 Heme A C49H55FeN4O6 [cytosol] + 0.0034222 Beta-Carotene [cytosol] + 0.0029056 Zeaxanthin [cytosol] + 0.0025182 Echinenone [cytosol] + 0.021191 Chlorophyll a [cytosol] + 0.030329 1,2-Diacyl-3-beta-D-galactosyl-sn-glycerol (n-C16) [cytosol] + 0.020767 Digalactosyl-diacylglycerol(n-C16) [cytosol] + 0.0017653 1,2-Diacyl-3-beta-D-galactosyl-sn-glycerol (n-C16 1) [cytosol] + 0.0015338 Digalactosyl-diacylglycerol(n-C16 1) [cytosol] + 7.8137e-05 1,2-Diacyl-3-beta-D-galactosyl-sn-glycerol (n-C18 0) [cytosol] + 0.0003552 Digalactosyl-diacylglycerol(n-C18 0) [cytosol] + 0.00072349 1,2-Diacyl-3-beta-D-galactosyl-sn-glycerol (n-C18 1) [cytosol] + 0.00046418 Digalactosyl-diacylglycerol(n-C18 1) [cytosol] + 0.00072349 1,2-Diacyl-3-beta-D-galactosyl-sn-glycerol (n-C18 1) [cytosol] + 0.00046418 Digalactosyl-diacylglycerol(n-C18 1) [cytosol] + 0.0096572 1,2-Diacyl-3-beta-D-galactosyl-sn-glycerol (n-C18 2) [cytosol] + 0.0053017 Digalactosyl-diacylglycerol(n-C18 2) [cytosol] + 0.014397 1,2-Diacyl-3-beta-D-galactosyl-sn-glycerol (n-C18 3) [cytosol] + 0.011532 Digalactosyl-diacylglycerol(n-C18 3) [cytosol] + 7.2349e-05 1,2-Diacyl-3-beta-D-galactosyl-sn-glycerol (n-C18 3) [cytosol] + 0.00015136 Digalactosyl-diacylglycerol(n-C18 3) [cytosol] + 0.00043409 1,2-Diacyl-3-beta-D-galactosyl-sn-glycerol (n-C18 4) [cytosol] + 0.00062563 Digalactosyl-diacylglycerol(n-C18 4) [cytosol] + 0.0016142 Gamma-Carotene [cytosol] + 0.00051025 Phosphatidylglycerol (dioctadec-9-enoyl, n-C18 1) [cytosol] + 0.0051823 Phosphatidylglycerol (dioctadec-9-12-dienoyl, n-C18 2) [cytosol] + 1e-06 Phosphatidylglycerol (dioctadec-6-9-12-trienoyl, n-C18 3) [cytosol] + 0.0012947 Phosphatidylglycerol (dioctadec-9-12-15-trienoyl, n-C18 3) [cytosol] + 1e-06 Phosphatidylglycerol (dioctadec-6-9-12-15-tetraenoyl, n-C18 4) [cytosol] + 0.023887 Sulfoquinovosyldiacylglycerol (n-C16 0) [cytosol] + 0.0027596 Sulfoquinovosyldiacylglycerol (n-C16 1) [cytosol] + 0.00025246 Sulfoquinovosyldiacylglycerol (n-C18 3) [cytosol] + 0.00052434 Sulfoquinovosyldiacylglycerol (n-C18 0) [cytosol] + 0.0030684 Sulfoquinovosyldiacylglycerol (n-C18 1) [cytosol] + 0.0030684 Sulfoquinovosyldiacylglycerol (n-C18 1) [cytosol] + 0.0081564 Sulfoquinovosyldiacylglycerol (n-C18 2) [cytosol] + 0.00034956 Sulfoquinovosyldiacylglycerol (n-C18 3) [cytosol] + 1e-06 Sulfoquinovosyldiacylglycerol (n-C18 4) [cytosol] + 1.4478e-05 Gamma-Tocopherol [cytosol] + 0.00026324 Alpha-Tocopherol [cytosol] + 0.00022376 Delta-Tocopherol [cytosol] + 1.4478e-05 Beta-Tocopherol [cytosol] + 0.0016444 Phylloquinone [cytosol] + 0.025228 Peptidoglycan [periplasm]

Names: Mixotrophic Biomass Growth

Source identifiers: BiGG BIOMASS_Ec_SynMixo_1
MetaNetX MNXR154875
